Pathway figure: De novo and salvage purine synthesis pathway
Paper: Interindividual Variability in Lymphocyte Stimulation and Transcriptomic Response Predicts Mycophenolic Acid Sensitivity in Healthy Volunteers. Kimberly S. Collins, et al. Clin Transl Sci. 2020 Nov;13(6):1137-1149. PMC7719379, F1

Caption: De novo and salvage purine synthesis pathway. A schematic of the purine synthesis pathway highlighting the de novo and salvage pathways. Mycophenolic acid is a noncompetitive, reversible inhibitor of inosine‐5′‐monophosphate dehydrogenase (IMPDH) within the de novo pathway. Hypoxanthine‐guanine phosphoribosyl transferase (HGPRT) is the enzyme responsible for the alternative salvage purine synthesis pathway. PRPP, phosphoribosyl pyrophosphate synthase.
